# Cetirizine H1-Antihistamine Immune Response Action Pathway (SMP0175121, PW176808)

Organism: Homo sapiens
Category: Metabolite Pathway / Drug Action

## Summary
Cetirizine is a selective Histamine-1 antagonist drug used in allergic rhinitis and chronic urticaria. H1-antihistamines interfere with the agonist action of histamine at the H1 receptor and are administered to attenuate inflammatory process in order to treat conditions such as allergic rhinitis, allergic conjunctivitis, and urticaria. H1-antihistamines act on H1 receptors in T-cells to inhibit the immune response, in blood vessels to constrict dilated blood vessels, and in smooth muscles of lungs and intestines to relax those muscles. H1-antihistamines interfere with the agonist action of histamine at the H1 receptor and are administered to attenuate inflammatory process in order to treat conditions such as allergic rhinitis, allergic conjunctivitis, and urticaria. Reducing the activity of the NF-κB immune response transcription factor through the phospholipase C and the phosphatidylinositol (PIP2) signalling pathways also decreases antigen presentation and the expression of pro-inflammatory cytokines, cell adhesion molecules, and chemotactic factors. Furthermore, lowering calcium ion concentration leads to increased mast cell stability which reduces further histamine release. First-generation antihistamines readily cross the blood-brain barrier and cause sedation and other adverse central nervous system (CNS) effects (e.g. nervousness and insomnia). Second-generation antihistamines are more selective for H1-receptors of the peripheral nervous system (PNS) and do not cross the blood-brain barrier. Consequently, these newer drugs elicit fewer adverse drug reactions.

## Proteins
Nuclear factor NF-kappa-B p105 subunit (NFKB1, P19838); Inositol 1,4,5-trisphosphate receptor type 1 (ITPR1, Q14643); Protein kinase C alpha type (PRKCA, P17252); Voltage-dependent P/Q-type calcium channel subunit alpha-1A (CACNA1A, O00555); Voltage-dependent L-type calcium channel subunit beta-1 (CACNB1, Q02641); Voltage-dependent calcium channel subunit alpha-2/delta-2 (CACNA2D2, Q9NY47); Histamine H1 receptor (HRH1, P35367); Phospholipase

## Genes in the diagram
PRKCB, GNAQ, PLCB1

## Compounds and other labels in the diagram
Antigen; Calcium; Cetirizine; diacylglycerol; Histamine; Inhibition; Inositol 1,4,5-trisphosphate; Phosphatidylinositol 4,5-bisphosphate; Protein

## References
PMID 22035879, PMID 7913608, PMID 2174351, PMID 29126136, PMID 11118617, PMID 10760467, PMID 9628581, PMID 7945203, PMID 7852357, PMID 7500840, PMID 11176968, PMID 10049321, PMID 8898206, PMID 1385409, PMID 1309651, PMID 7916667, PMID 9880589, PMID 10766861